EMP65 (SGD:S000000942)
GO-CAM causal activity model. Organism: Saccharomyces cerevisiae S288C.

Annotated activities:
- EMP65 has no recorded molecular function [GO_REF:0000015]
- EMP65 acts in protein folding in endoplasmic reticulum [PMID 19325107]
Other statements:
- EMP65 (located in cell periphery) [PMID 26928762]
- EMP65 (located in endoplasmic reticulum membrane) [PMID 23275891]
- EMP65 (located in endoplasmic reticulum) [PMID 26928762]
- EMP65 (located in mitochondrion) [PMID 14576278]